FCER2
Organism: Homo sapiens
Protein name: Low affinity immunoglobulin epsilon Fc receptor

Receptors in cell-cell communication lists:
CR2 (Complement receptor type 2): listed by CellChatDB (via LIANA), CellChatDB v2, CellPhoneDB (via LIANA), CellPhoneDB v5, Cellinker (via LIANA), ConnectomeDB2025, ICELLNET v2, LIANA consensus, LRdb, NicheNet v2, OmniPath ligrecextra, connectomeDB2020; CD23 signalling; cell-cell contact; Signaling by FC receptor; receptor-receptor; Innate immune: Complement; plasma membrane ligand; PMID 16785534, 16172256, 7515913, 8766552
ITGAV+ITGB3: listed by CellChatDB (via LIANA), CellChatDB v2, CellPhoneDB (via LIANA), CellPhoneDB v5, ICELLNET v2, LIANA consensus; CD23 signalling; cell-cell contact; Signaling by FC receptor; receptor-receptor; Cell adhesion; PMID 10037797, 22560905
ITGAX+ITGB2: listed by CellChatDB (via LIANA), CellChatDB v2, CellPhoneDB (via LIANA), CellPhoneDB v5, LIANA consensus; CD23 signalling; cell-cell contact; Signaling by FC receptor; receptor-receptor; PMID 7621072
ITGAM+ITGB2: listed by CellChatDB (via LIANA), CellChatDB v2, CellPhoneDB (via LIANA), LIANA consensus; CD23 signalling; cell-cell contact; PMID 7621072
FGFR2 (Fibroblast growth factor receptor 2): listed by CellPhoneDB v5, ICELLNET v2; Signaling by FC receptor; receptor-receptor; Growth factor; PMID 35922511
ITGAM (Integrin alpha-M): listed by ConnectomeDB2025, NicheNet v2; PMID 7621072
ITGAV (Integrin alpha-V): listed by ConnectomeDB2025, NicheNet v2; PMID 22560905
ITGAX (Integrin alpha-X): listed by ConnectomeDB2025, NicheNet v2; PMID 7621072
ITGB2 (Integrin beta-2): listed by ConnectomeDB2025, NicheNet v2; PMID 7621072
ITGB2+ITGAM: listed by CellPhoneDB v5, ICELLNET v2; Signaling by FC receptor; receptor-receptor; Cell adhesion; PMID 7621072, 8745401
ITGB3 (Integrin beta-3): listed by ConnectomeDB2025, NicheNet v2; PMID 22560905
CD47+ITGAV+ITGB3: listed by ICELLNET v2; Cell adhesion; PMID 10037797
CDH2 (Cadherin-2): listed by ICELLNET v2; PMID 35922511
ITGAV+ITGB5: listed by ICELLNET v2; Cell adhesion; PMID 22560905
ITGB2+ITGAX: listed by ICELLNET v2; Cell adhesion; PMID 7621072
ITGB5 (Integrin beta-5): listed by ConnectomeDB2025; PMID 22560905